Pathway figure: Aggregate-Prone R120GCRYAB Triggers Multifaceted Modifications of the Thioredoxin System
Paper: Aggregate-Prone R120GCRYAB Triggers Multifaceted Modifications of the Thioredoxin System. Soumyajit Banerjee Mustafi, et al. Antioxid Redox Signal. 2014 Jun 20;20(18):2891-2906. PMC4039002, F9
Automatic matches of the figure's words to Homo sapiens gene names (unchecked): INS, CRYAB, HDAC3, BAG3

Caption: Working model describing the regulative and functional pathway linking R120GCRYAB, thioredoxin system (TS), and aggregate growth. CRYAB, a small heat shock protein, is found in the supernatant/soluble (S) fraction of protein tissue extract while R120GCRYAB, a mutant form of CRYAB that is responsible for aggregate-prone cardiomyopathy, is found in addition in the insoluble/pellet (P) fraction (45%), where the aggregates accumulate. R120GCRYAB was shown to cause Nrf2 activation (46), which, in turn, could explain the elevated expression of Trx1. ICAT data revealed an increased reduced/oxidized peptide ratio, which also impacted the redox status of Trx1 ratio. Elevated TrxR1 activity was likely involved in this phenomenon. The present study identified acetylation modification of TrxR1 as a key mechanism of regulation under the control of HDAC3. HDAC3 interacts with TrxR1, which itself interacts with the mutant R120GCRYAB. HDAC3 expression was increased by regulatory mechanisms that remain to be discovered. TrxR1 activity is continuously stimulated and required to counter aggregate development. The underlying molecular mechanism could involve potential TrxR1 substrates, such as BAG3, which is much more reduced in hR120GTg samples and is known to exert an inhibiting effect on aggregate growth (20). Inset recapitulates the protein–protein interactions identified experimentally by IP and yeast two hybrid, which are built from the R120GCRYAB soluble fraction and could occur simultaneously or sequentially. Nrf2, nuclear factor, erythroid derived 2, like 2. To see this illustration in color, the reader is referred to the web version of this article at www.liebertpub.com/ars
